A drug

Properties:
* Formula: C2286H3500N578O666S9. C4422H6863N1151O1329S23
* Exact mass: 148084.3667
* Mol weight: 148175.57

Efficacy:
* Skeletal muscle relaxant, SNAP25 protein inhibitor

Diseases:
* Cervical dystonia

Targets:
* SNAP25

Pathways of the targets:
* Synaptic vesicle cycle (hsa04721)

Class:
* Musculo-skeletal system agent
* DG02029  Muscle relaxant
* DG01696  Peripherally-acting muscle relaxant
* DG03117  Nondepolarizing neuromuscular blocking agent

This drug is Incobotulinumtoxin A (JAN/USAN).
KEGG drug D10012
Also called: Onaclostox; Xeomin (TN)

Classification:
* Anatomical Therapeutic Chemical (ATC) classification > M MUSCULO-SKELETAL SYSTEM > M03 MUSCLE RELAXANTS > M03A MUSCLE RELAXANTS, PERIPHERALLY ACTING AGENTS > M03AX Other muscle relaxants, peripherally acting agents > M03AX01 Botulinum toxin
* USP drug classification > Dermatological Agents > Dermatological Agents, Other > Dermatological Agents, Miscellaneous > Incobotulinumtoxin A
* USP drug classification > Skeletal Muscle Relaxants > Incobotulinumtoxin A
* Therapeutic category of drugs in Japan > 1  Agents affecting nervous system and sensory organs > 12  Agents affecting peripheral nervous system > 122  Skeletal muscle relaxants > 1229  Others
* Therapeutic category of drugs in Japan > 1  Agents affecting nervous system and sensory organs > 12  Agents affecting peripheral nervous system > 129  Miscellaneous > 1290  Miscellaneous
* Drug groups > Musculo-skeletal system agent > DG02029  Muscle relaxant > DG01696  Peripherally-acting muscle relaxant > DG03117  Nondepolarizing neuromuscular blocking agent > DG00772  Botulinum toxin
* Target-based classification of drugs > Not elsewhere classified > Organismal systems > Nervous system > SNAP25
* New drug approvals in the USA [br08319.html] > New molecular entities and new therapeutic biological products
* New drug approvals in Japan [br08318.html] > Drugs with new active ingredients
* New drug approvals in the USA, Europe and Japan [br08328.html] > Approval dates by FDA, EMA and PMDA

Comment:
* Incobotulinumtoxin A is a botulinum toxin type A drug without complexing proteins.
* Treatment of spasticty, cervical dystonia, benign essential blepharospasm and glabellar lines
* Therapeutic category: 1229 1290
* ATC code: M03AX01
* Chemical structure group: DG00772
* Product (DG00772): D00783<JP/US> D02735<US> D11405<US> D08957<US> D10012<JP/US> D10949<US>

Cross-references:
* CAS: 93384-43-1
* PubChem: 135626733
